Organism: Saccharomyces cerevisiae (strain ATCC 204508 / S288c) (Baker's yeast)

Sub-pathway: spermidine from putrescine
Step 1 of 1: Spermidine synthase SPE3, gene SPE3 (YPR069C), UniProt Q12074, EC 2.5.1.16
  S-adenosyl 3-(methylsulfanyl)propylamine + putrescine => S-methyl-5'-thioadenosine + spermidine + H(+) [RHEA:12721] PMID:9073064
  Evidence for the pathway: curator inference (PMID:9073064)

Pathway: spermidine biosynthesis (amine and polyamine biosynthesis) in Saccharomyces cerevisiae (strain ATCC 204508 / S288c) (Baker's yeast).
